Organism: Komagataella phaffii (strain GS115 / ATCC 20864) (Yeast) (Pichia pastoris)

Sub-pathway: D-glyceraldehyde 3-phosphate and glycerone phosphate from D-glucose
Step 3 of 4: ATP-dependent 6-phosphofructokinase subunit alpha, gene PFK1 (PAS_chr2-1_0402), UniProt Q92448, EC 2.7.1.11
  beta-D-fructose 6-phosphate + ATP = beta-D-fructose 1,6-bisphosphate + ADP + H(+) [RHEA:16109]
  Cofactors: Mg(2+)
  Regulation: Allosterically activated by ADP, AMP, or fructose 2,6-bisphosphate, and allosterically inhibited by ATP or citrate.
  Location: Cytoplasm
  Evidence for the pathway: by sequence model
Step 3 of 4: ATP-dependent 6-phosphofructokinase subunit beta, gene PFK2 (PAS_chr1-4_0047), UniProt C4QXA5, EC 2.7.1.11
  beta-D-fructose 6-phosphate + ATP = beta-D-fructose 1,6-bisphosphate + ADP + H(+) [RHEA:16109]
  Cofactors: Mg(2+)
  Regulation: Allosterically activated by ADP, AMP, or fructose 2,6-bisphosphate, and allosterically inhibited by ATP or citrate.
  Location: Cytoplasm
  Function: Catalyzes the phosphorylation of D-fructose 6-phosphate to fructose 1,6-bisphosphate by ATP, the first committing step of glycolysis.
  Evidence for the pathway: by sequence model
Step 3 of 4: ATP-dependent 6-phosphofructokinase subunit gamma, gene PFK3 (PAS_chr4_0943), UniProt C4R7H4
  Location: Cytoplasm
  Function: Structural subunit of pyrophosphate--fructose 6-phosphate 1-phosphotransferase. Not required for catalytic activity. Fine-tunes allosteric regulation of the ATP-PFK by ATP, fructose 2,6-bisphosphate and AMP (By similarity).

Pathway: glycolysis (carbohydrate degradation) in Komagataella phaffii (strain GS115 / ATCC 20864) (Yeast) (Pichia pastoris).
